MNXR128076: fatty-acid--CoA ligase (n-C26:0), peroxisomal

Reaction: diphosphate (MNXM11) + Hexacosanoyl-CoA (MNXM727223) + AMP (MNXM728294) = hexacosanoate (MNXM1833) + ATP (MNXM3) + CoA (MNXM727276)
Not balanced or not checked.
Compounds:
- diphosphate (MNXM11; chebi:33019), HO7P2, charge -3, SMILES [H]OP(=O)([O-])OP(=O)([O-])[O-]
- Hexacosanoyl-CoA (MNXM727223; seedM:cpd15241)
- AMP (MNXM728294; chebi:456215), C10H12N5O7P, charge -2, SMILES NC1=NC=NC2=C1N=CN2[C@@H]1O[C@H](COP(=O)([O-])[O-])[C@@H](O)[C@H]1O
- hexacosanoate (MNXM1833; chebi:31013), C26H51O2, charge -1, SMILES CCCCCCCCCCCCCCCCCCCCCCCCCC(=O)[O-]
- ATP (MNXM3; chebi:30616), C10H12N5O13P3, charge -4, SMILES NC1=NC=NC2=C1N=CN2[C@@H]1O[C@H](COP(=O)([O-])OP(=O)([O-])OP(=O)([O-])[O-])[C@@H](O)[C@H]1O
- CoA (MNXM727276; chebi:57287), C21H32N7O16P3S, charge -4, SMILES CC(C)(COP(=O)([O-])OP(=O)([O-])OC[C@H]1O[C@@H](N2C=NC3=C2N=CN=C3N)[C@H](O)[C@@H]1OP(=O)([O-])[O-])[C@@H](O)C(=O)NCCC(=O)NCCS

The same reaction in each source database:
- ModelSEED rxn09445 (fatty-acid--CoA ligase (n-C26:0), peroxisomal; FACOAL260p; fatty-acid--CoA ligase (n-C26:0)): ATP + CoA + hexacosanoate = PPi + AMP + Hexacosanoyl-CoA
